Organism: Mus musculus
Source: iPTMnet
Note: the organism is that of the substrates

Substrates (phosphorylation sites) (1):
- Gsk3b (glycogen synthase kinase 3 beta): S9 (UniProt); PMID 22057101

Enzyme: SGK3
